Relations of Homo sapiens RMI2 in Comparative Toxicogenomics Database, through Pathway Commons
Gene-to-gene relations here were derived automatically, often by joining two papers through a shared chemical. They need not mean that one gene acts on the other.

RMI2 has its expression controlled by NOG [PMID 27188386].
RMI2 has its state changed by ABCC1 [PMID 12018890, 23052202, 26598702]; AQP9 [PMID 15336539, 16968895, 19100828, 23563754, 25953102, 26598702]; CSF3 [PMID 22940758, 26598702]; SLC2A1 [PMID 17064664, 26598702].
RMI2 is affected by 1,1,1-Trichloro-2-(o-chlorophenyl)-2-(p-chlorophenyl)ethane [PMID 19371625]; 17beta-estradiol [PMID 19167446, 23019147]; 2,3,7,8-tetrachlorodibenzodioxine [PMID 21802500, 33387578]; 4,4'-sulfonyldiphenol [PMID 31601247]; Arsenic Trioxide [PMID 26598702]; Copper [PMID 20971185]; Enterolactone [PMID 19167446]; N(alpha)-methyl-L-tryptophan [PMID 31054353]; N-methyl-4-phenylpyridinium [PMID 24810058]; Resveratrol [PMID 19167446, 19371625]; acrylamide [PMID 32763439]; aflatoxin B1 [PMID 20106945, 21632981, 22100608, 27153756]; all-trans-retinoic acid [PMID 33167477]; azathioprine [PMID 22623647]; benzo[a]pyrene [PMID 21802500, 27901495, 32234424]; bisphenol A [PMID 19371625, 25181051, 30903817, 31601247]; calcitriol [PMID 21592394]; cisplatin [PMID 27594783]; copper(II) sulfate [PMID 19549813]; coumestrol [PMID 19167446]; cyclosporin A [PMID 20106945, 21632981, 25562108, 27989131]; dioxygen [PMID 26516004]; dorsomorphin [PMID 27188386]; ethyl methanesulfonate [PMID 23649840]; formaldehyde [PMID 23649840].
RMI2 is affected by genistein [PMID 19371625]; hydrogen peroxide [PMID 20044591]; leflunomide [PMID 28988120]; menadione [PMID 20044591]; phenylmercury acetate [PMID 26272509, 27188386]; potassium dichromate [PMID 23718831]; propanal [PMID 26079696]; sodium arsenite [PMID 34032870]; sunitinib [PMID 31533062]; temozolomide [PMID 31758290]; testosterone [PMID 21592394]; thapsigargin [PMID 22378314]; tunicamycin [PMID 22378314, 29453283]; urethane [PMID 28818685]; valproic acid [PMID 29154799]; zearalenone [PMID 19371625].